Organism: Methanococcus maripaludis (strain C6 / ATCC BAA-1332)

Member: Thiamine thiazole synthase, gene thi4 (MmarC6_1321), UniProt A9A9W1, EC 2.4.2.59
  hydrogen sulfide + glycine + NAD(+) = ADP-5-ethyl-4-methylthiazole-2-carboxylate + nicotinamide + 3 H2O + H(+) [RHEA:55704]
  Cofactors: Fe(2+)
  Evidence for the pathway: by sequence model
Member: Phosphomethylpyrimidine synthase, gene thiC (MmarC6_0765), UniProt A9A8A9, EC 4.1.99.17
  5-amino-1-(5-phospho-beta-D-ribosyl)imidazole + S-adenosyl-L-methionine = 4-amino-2-methyl-5-(phosphooxymethyl)pyrimidine + CO + 5'-deoxyadenosine + formate + L-methionine + 3 H(+) [RHEA:24840]
  Cofactors: [4Fe-4S] cluster
  Evidence for the pathway: by sequence model

Sub-pathway: 4-methyl-5-(2-phosphoethyl)-thiazole from 5-(2-hydroxyethyl)-4-methylthiazole
Step 1 of 1: Hydroxyethylthiazole kinase, gene thiM (MmarC6_1530), UniProt A9AAH0, EC 2.7.1.50
  5-(2-hydroxyethyl)-4-methylthiazole + ATP = 4-methyl-5-(2-phosphooxyethyl)-thiazole + ADP + H(+) [RHEA:24212]
  Cofactors: Mg(2+)
  Evidence for the pathway: by sequence model

Sub-pathway: thiamine phosphate from 4-amino-2-methyl-5-diphosphomethylpyrimidine and 4-methyl-5-(2-phosphoethyl)-thiazole
Step 1 of 1: Thiamine-phosphate synthase, gene thiE (MmarC6_1529), UniProt A9AAG9, EC 2.5.1.3
  2-[(2R,5Z)-2-carboxy-4-methylthiazol-5(2H)-ylidene]ethyl phosphate + 4-amino-2-methyl-5-(diphosphooxymethyl)pyrimidine + 2 H(+) = thiamine phosphate + CO2 + diphosphate [RHEA:47844]
  2-(2-carboxy-4-methylthiazol-5-yl)ethyl phosphate + 4-amino-2-methyl-5-(diphosphooxymethyl)pyrimidine + 2 H(+) = thiamine phosphate + CO2 + diphosphate [RHEA:47848]
  4-methyl-5-(2-phosphooxyethyl)-thiazole + 4-amino-2-methyl-5-(diphosphooxymethyl)pyrimidine + H(+) = thiamine phosphate + diphosphate [RHEA:22328]
  Cofactors: Mg(2+)
  Function: Condenses 4-methyl-5-(beta-hydroxyethyl)thiazole monophosphate (THZ-P) and 2-methyl-4-amino-5-hydroxymethyl pyrimidine pyrophosphate (HMP-PP) to form thiamine monophosphate (TMP).
  Evidence for the pathway: by sequence model

Pathway: thiamine diphosphate biosynthesis (cofactor biosynthesis) in Methanococcus maripaludis (strain C6 / ATCC BAA-1332).
